Organism: Haemophilus influenzae
Category: Metabolite Pathway / Drug Action

## Summary
Norfloxacin is a broad-spectrum fluoroquinolone antibiotic with variable activity against gram-positive and gram-negative bacteria. Typically reserved for the treatment of UTIs due to accumulation in the urine. Norfloxacin inhibits DNA gyrase (topoisomerase II) and topoisomerase IV. These proteins prevent supercoiling in bacterial DNA. The inhibition of DNA gyrase (topoisomerase II) and topoisomerase IV causes supercoiling of the bacterial DNA. This prevents DNA replication.

## Genes in the diagram
parC, parE

## Compounds and other labels in the diagram
Inhibition; Magnesium; Norfloxacin

## References
PMID 29126136, PMID 10386791, PMID 7689456, PMID 9687384

Pathway: Norfloxacin Action Pathway (SMP0126930, PW128545)